long-chain alkane monooxygenase
Rhea reaction RHEA:49060

Enzyme classification: EC 1.14.14.28, long-chain alkane monooxygenase
Equation: a long-chain alkane + FMNH2 + O2 = a long chain fatty alcohol + FMN + H2O + H(+)
Left side:
- a long-chain alkane [long-chain alkane]: CHEBI:83563; formula HR, charge 0; SMILES *[H]
- FMNH2 [FMNH2(2−)]: CHEBI:57618; formula C17H21N4O9P, charge -2; SMILES Cc1cc2c(cc1C)N(C[C@H](O)[C@H](O)[C@H](O)COP(=O)([O-])[O-])c1[nH]c(=O)[nH]c(=O)c1N2
- O2 [dioxygen]: CHEBI:15379; formula O2, charge 0; SMILES O=O
Right side:
- a long chain fatty alcohol [long-chain fatty alcohol]: CHEBI:17135; formula HOR, charge 0; SMILES *O
- FMN [FMN(3−)]: CHEBI:58210; formula C17H18N4O9P, charge -3; SMILES Cc1cc2nc3c(=O)[n-]c(=O)nc-3n(C[C@H](O)[C@H](O)[C@H](O)COP(=O)([O-])[O-])c2cc1C
- H2O [water]: CHEBI:15377; formula H2O, charge 0; SMILES O
- H(+) [hydron]: CHEBI:15378; formula H, charge 1; SMILES [H+]
Reaction SMILES (left to right): *[H].CC1=C(C)C=C2C(=C1)NC1=C(NC(=O)NC1=O)N2C[C@H](O)[C@H](O)[C@H](O)COP(=O)([O-])[O-].O=O>>*O.CC1=C(C)C=C2C(=C1)/N=C1/C(=O)[N-]C(=O)N=C1N2C[C@H](O)[C@H](O)[C@H](O)COP(=O)([O-])[O-].[H]O[H].[H+]
Status: approved, chemically balanced.
Cross-references: MetaCyc RXN-17333

Enzymes curated in Swiss-Prot (1 proteins, 1 organisms):
- Geobacillus thermodenitrificans (strain NG80-2): ladA, Long-chain alkane monooxygenase (A4IU28; physiological direction left-to-right; experimental; PMID:17372208, PMID:18164311, PMID:22526792)

Literature: PMID:17372208, PMID:22526792, PMID:18164311
